One subsystem of Staphylococcus aureus N315 (BioModels MODEL2007150001), a genome-scale metabolic model of Staphylococcus aureus: 31 reactions and 35 genes.
The model assigns no subsystems; reactions are grouped by the KEGG pathway of their KEGG reaction, so a group may be only a fragment of its pathway.

reaction | equation | compartment | EC | gene rule | PMID
(S)-Lactate:NAD+ oxidoreductase | (S)-Lactate + NAD+ <=> Pyruvate + NADH + H+ | cytosol | 1.1.1.27 | SA0232 or SA2395 | -
pyruvate:thiamin diphosphate acetaldehydetransferase | 2-(alpha-Hydroxyethyl)thiamine diphosphate + CO2 <=> Thiamin diphosphate + Pyruvate | cytosol | 1.2.4.1, 2.2.1.6, 4.1.1.1 | SA0943-1 or SA0944 or SA1859 or SA1860 or SA2008 | -
ATP:pyruvate O2-phosphotransferase | ATP + Pyruvate <=> ADP + Phosphoenolpyruvate | cytosol | 2.7.1.40 | SA1520 | -
ATP:oxaloacetate carboxy-lyase (transphosphorylating) | ATP + Oxaloacetate <=> ADP + Phosphoenolpyruvate + CO2 | cytosol | 4.1.1.49 | SA1609 | -
2-Phospho-D-glycerate hydro-lyase | 2-Phospho-D-glycerate <=> Phosphoenolpyruvate + H2O | cytosol | 4.2.1.11 | SA0731 | -
2-(alpha-Hydroxyethyl)thiamine diphosphate:lipoamide | 2-(alpha-Hydroxyethyl)thiamine diphosphate + Lipoamide <=> S-Acetyldihydrolipoamide + Thiamin diphosphate | cytosol | 1.2.4.1 | SA0943-1 or SA0944 | -
acetyl-CoA:enzyme N6-(dihydrolipoyl)lysine S-acetyltransferase | Acetyl-CoA + Dihydrolipoamide <=> CoA + S-Acetyldihydrolipoamide | cytosol | 2.3.1.12 | SA0945 | -
Acetaldehyde:NAD+ oxidoreductase | Acetaldehyde + NAD+ + H2O <=> Acetate + NADH + H+ | cytosol | 1.2.1.3, 1.2.1.5 | SA0162 or SA1736 or SA1924 | -
Acetaldehyde:NADP+ oxidoreductase | Acetaldehyde + NADP+ + H2O <=> Acetate + NADPH + H+ | cytosol | 1.2.1.4, 1.2.1.5, 1.2.1.- | - | -
Acetate:CoA ligase (AMP-forming) | ATP + Acetate + CoA <=> AMP + Diphosphate + Acetyl-CoA | cytosol | 6.2.1.1 | SA1554 or SA2402 | -
Protein-N(pai)-phosphohistidine:sugar N(pai)-phosphotransferase | Protein N(pi)-phospho-L-histidine + D-Glucose <=> Protein histidine + alpha-D-Glucose 6-phosphate | cytosol | 2.7.1.199 | SA0183 or SA0233 or SA2326 | -
ATP:alpha-D-glucose 6-phosphotransferase | ATP + alpha-D-Glucose <=> ADP + alpha-D-Glucose 6-phosphate | cytosol | 2.7.1.1, 2.7.1.2 | SA1377 | -
alpha-D-Glucose 6-phosphate ketol-isomerase | alpha-D-Glucose 6-phosphate <=> beta-D-Glucose 6-phosphate | cytosol | - | - | -
ATP:D-glucose 6-phosphotransferase | ATP + beta-D-Glucose <=> ADP + beta-D-Glucose 6-phosphate | cytosol | 2.7.1.1, 2.7.1.2 | SA1377 | -
Arbutin 6-phosphate glucohydrolase | Arbutin 6-phosphate + H2O <=> Hydroquinone + beta-D-Glucose 6-phosphate | cytosol | 3.2.1.86 | SA0256 | -
Salicin 6-phosphate glucohydrolase | Salicin 6-phosphate + H2O <=> Salicyl alcohol + beta-D-Glucose 6-phosphate | cytosol | 3.2.1.86 | SA0256 | -
beta-D-Glucose 6-phosphate ketol-isomerase | beta-D-Glucose 6-phosphate <=> beta-D-Fructose 6-phosphate | cytosol | 5.3.1.9 | SA0823 | -
6-phosphofructokinase | ATP + beta-D-Fructose 6-phosphate <=> ADP + beta-D-Fructose 1,6-bisphosphate | cytosol | 2.7.1.11 | SA1521 | -
D-fructose 1,6-diphosphatase | beta-D-Fructose 1,6-bisphosphate + H2O <=> beta-D-Fructose 6-phosphate + Orthophosphate | cytosol | 3.1.3.11 | SA2304 | -
RXN-6182 | alpha-D-Glucose 6-phosphate <=> beta-D-Fructose 6-phosphate | cytosol | 5.3.1.9 | SA0823 | -
1,6-Diphosphofructose aldolase | beta-D-Fructose 1,6-bisphosphate <=> Glycerone phosphate + D-Glyceraldehyde 3-phosphate | cytosol | 4.1.2.13 | SA1927 or SA2399 | -
D-Glyceraldehyde-3-phosphate ketol-isomerase | D-Glyceraldehyde 3-phosphate <=> Glycerone phosphate | cytosol | 5.3.1.1 | SA0729 | -
D-glyceraldehyde 3-phosphate:NADP+ oxidoreductase | D-Glyceraldehyde 3-phosphate + NADP+ + H2O <=> 3-Phospho-D-glycerate + NADPH + H+ | cytosol | 1.2.1.9, 1.2.1.90 | - | -
ATP:3-phospho-D-glycerate 1-phosphotransferase | ATP + 3-Phospho-D-glycerate <=> ADP + 3-Phospho-D-glyceroyl phosphate | cytosol | 2.7.2.3 | SA0728 | -
D-Glyceraldehyde-3-phosphate:NAD+ oxidoreductase(phosphorylating) | D-Glyceraldehyde 3-phosphate + Orthophosphate + NAD+ <=> 3-Phospho-D-glyceroyl phosphate + NADH + H+ | cytosol | 1.2.1.12, 1.2.1.59 | SA0727 or SA1510 | -
D-Glyceraldehyde-3-phosphate:NADP+ oxidoreductase(phosphorylating) | D-Glyceraldehyde 3-phosphate + Orthophosphate + NADP+ <=> 3-Phospho-D-glyceroyl phosphate + NADPH + H+ | cytosol | 1.2.1.13, 1.2.1.59 | - | -
3-Phospho-D-glyceroyl phosphate 2,3-phosphomutase | 3-Phospho-D-glyceroyl phosphate <=> 2,3-Bisphospho-D-glycerate | cytosol | 5.4.2.4 | - | -
2-Phospho-D-glycerate 2,3-phosphomutase | 2-Phospho-D-glycerate <=> 3-Phospho-D-glycerate | cytosol | 5.4.2.11, 5.4.2.12 | SA0361 or SA2204 or SA0730 | -
alpha-D-Glucose 1-phosphate 1,6-phosphomutase | D-Glucose 1-phosphate <=> alpha-D-Glucose 6-phosphate | cytosol | 5.4.2.2, 5.4.2.5 | SA2279 | -
Glucose-1-phosphatase | D-Glucose 1-phosphate + H2O <=> alpha-D-Glucose + Orthophosphate | cytosol | 3.1.3.10 | - | -
alpha-D-Glucose 1-epimerase | alpha-D-Glucose <=> beta-D-Glucose | cytosol | 5.1.3.3 | SA2129 | -

Genes: SA0232, SA2395, SA0727, SA1510, SA0162, SA1736, SA1924, SA0943-1, SA0944, SA1859, SA1860, SA2008, SA0945, SA1521, SA1377, SA1520, SA0183, SA0233, SA2326, SA0728, SA2304, SA0256, SA1609, SA1927, SA2399, SA0731, SA2129, SA0729, SA0823, SA0361, SA2204, SA0730, SA2279, SA1554, SA2402

Subsystem: Glycolysis / Gluconeogenesis